(R)-N-(benzimidazol-2-yl)-1,2,3,4-tetrahydro-1-naphthylamine
Mus musculus, Comparative Toxicogenomics Database, MeSH C515166

(R)-N-(benzimidazol-2-yl)-1,2,3,4-tetrahydro-1-naphthylamine results in decreased activity of protein:
- Trpm7 (PMID 30770447)

Effects on cell and tissue processes:
- [(R)-N-(benzimidazol-2-yl)-1,2,3,4-tetrahydro-1-naphthylamine results in decreased activity of TRPM7 protein] which results in increased negative regulation of cation channel activity, in Cell-Free System (PMID 30770447)
